Synthetic Formatotrophs for One‐Carbon Biorefinery
Synthetic Formatotrophs for One‐Carbon Biorefinery. Junho Bang, et al. Adv Sci (Weinh). 2021 Jun;8(12):2100199. PMC8224422, F3

Strategies to enhance FA and CO2 assimilation efficiency of the rTHF‐rgcv pathway. Metabolic engineering strategies employed in three recent studies (a) Tashiro et al.;[] b) Yishai et al.;[] c) Bang and Lee[]) to enhance FA and CO2 assimilation efficiency of the rTHF‐rgcv pathway are shown. Similar engineering strategies employed in three recent studies are grouped together in colored boxes. Red X marks represent gene deletion. Abbreviations are: 5‐10‐CH=THF, 5,10‐methenyl THF; 5,10‐CH2—THF, 5,10‐methlylene THF; 10‐CHO—THF, 10‐formyl THF; FA, formic acid; fch, 5,10‐CH=THF cyclohydrolase; fdh, formate dehydrogenase; folD, bifunctional 5,10‐CH2—THF dehydrogenase/5,10‐CH2—THF cyclohydrolase; ftl, formate‐tetrahydrofolate ligase; gcvR, transcriptional regulator of glycine cleavage complex; gcvTHP, gcv complex; glyA, serine hydroxymethyltransferase; lpd, lipoamide dehydrogenase; mtd, 5,10‐CH2—THF dehydrogenase; sda, serine deaminase; serA, phosphoglycerate dehydrogenase; THF, tetrahydrofolate.
